pipermethystine
Rattus norvegicus, Comparative Toxicogenomics Database, MeSH C448623

Pipermethystine results in increased expression of protein:
- Cyp1a2, Cyp2e1 (PMID 17329236)

Pipermethystine results in increased activity of protein:
- Sod1 (PMID 17329236)

Pipermethystine results in increased expression of mRNA:
- Tnf (PMID 17329236)
